Lead
Lumbricus terrestris, Comparative Toxicogenomics Database, MeSH D007854

Lead results in increased expression of protein:
- HSPA8 (PMID 11599577)
